One subsystem of iS_1188, a genome-scale metabolic model of Shigella flexneri 2a str. 2457T: 5 reactions and 6 genes.

1. 2-hydroxyhepta-2,4-diene-1,7-dioate isomerase
   2-Hydroxyhepta-2-4-dienedioate <-> 2-Oxohept-3-ene-1,7-dioate  (cytosol)
   Genes: hpaG [S4654]
   MetaNetX MNXR143163

2. Diguanylate cyclase
   2 GTP -> Cyclic diguanosine monophosphate + 2 Diphosphate  (cytosol)
   Genes: ydeZ [S1711] or ydeY [S1710]
   MetaNetX MNXR97353

3. Agmatine/putrescine antiporter (periplasm)
   Agmatine [periplasm] + Putrescine [cytosol] <-> Agmatine [cytosol] + Putrescine [periplasm]
   Genes: pheP [S0491]
   MetaNetX MNXR95553

4. O-acetyl-L-serine sulfhydrylase, EC 2.5.1.47
   O-Acetyl-L-serine + Thiosulfate -> Acetate + S-Sulfo-L-cysteine  (cytosol)
   Genes: cysM [S2622]
   Rhea 30891, 30893; KEGG R03132; MetaNetX MNXR95415

5. Glutathione peridoxase, EC 1.11.1.9
   2 Reduced glutathione + Hydrogen peroxide -> Oxidized glutathione + 2 H2O  (cytosol)
   Genes: btuE [S1638]
   Rhea 16833, 16836; KEGG R00274; MetaNetX MNXR100446

Genes: hpaG, ydeZ, ydeY, pheP, cysM, btuE

Subsystem: Exchange